Reaction: a tetrahydrofolate (MNXM13027) + dTMP (MNXM257) + NADP(+) (MNXM5) = a 5,10-methylenetetrahydrofolate (MNXM162297) + dUMP (MNXM234) + NADPH (MNXM738702)
Not balanced or not checked.
Compounds:
- a tetrahydrofolate (MNXM13027; metacycM:THF-GLU-N), C19H21N7O5*, charge -1, SMILES [*]C(=O)CC[C@H](NC(=O)C1=CC=C(NC[C@H]2CNC3=C(N2)C(=O)NC(N)=N3)C=C1)C(=O)[O-]
- dTMP (MNXM257; chebi:63528), C10H13N2O8P, charge -2, SMILES CC1=CN([C@H]2C[C@H](O)[C@@H](COP(=O)([O-])[O-])O2)C(=O)NC1=O
- NADP(+) (MNXM5; chebi:58349), C21H25N7O17P3, charge -3, SMILES NC(=O)C1=CC=C[N+]([C@@H]2O[C@H](COP(=O)([O-])OP(=O)([O-])OC[C@H]3O[C@@H](N4C=NC5=C4N=CN=C5N)[C@H](OP(=O)([O-])[O-])[C@@H]3O)[C@@H](O)[C@H]2O)=C1
- a 5,10-methylenetetrahydrofolate (MNXM162297; metacycM:METHYLENE-THF-GLU-N), C20H21N7O5*, charge -1, SMILES [*]C(=O)CC[C@H](NC(=O)C1=CC=C(N2C[C@H]3CNC4=C(C(=O)NC(N)=N4)N3C2)C=C1)C(=O)[O-]
- dUMP (MNXM234; chebi:246422), C9H11N2O8P, charge -2, SMILES O=C1C=CN([C@H]2C[C@H](O)[C@@H](COP(=O)([O-])[O-])O2)C(=O)N1
- NADPH (MNXM738702; chebi:57783), C21H26N7O17P3, charge -4, SMILES NC(=O)C1=CN([C@@H]2O[C@H](COP(=O)([O-])OP(=O)([O-])OC[C@H]3O[C@@H](N4C=NC5=C4N=CN=C5N)[C@H](OP(=O)([O-])[O-])[C@@H]3O)[C@@H](O)[C@H]2O)C=CC1

The same reaction in each source database:
- MetaCyc: dUMP + a 5,10-methylenetetrahydrofolate + NADPH + H+ => dTMP + a tetrahydrofolate + NADP+
- ModelSEED: NADPH + H+ + dUMP + METHYLENE-THF-GLU-N = NADP + dTMP + THF-GLU-N

Names: thymidylate synthase (FAD)
EC numbers: 2.1.1.148 (thymidylate synthase (FAD))
Source identifiers: MetaCyc RXN-8850, ModelSEED rxn47037
MetaNetX MNXR122519
